MetaCyc pathway class: Lignan Biosynthesis

ModelSEED biochemistry holds 57 reactions in this class.

Broader classes: Phenylpropanoid Derivative Biosynthesis; Secondary Metabolite Biosynthesis

Narrower classes: Yatein Biosynthesis

Pathways whose reactions all fall in this class (13):
- (+)-secoisolariciresinol diglucoside biosynthesis (2 reactions)
- (-)-4'-demethyl-epipodophyllotoxin biosynthesis (3 reactions)
- 6-methoxypodophyllotoxin biosynthesis (6 reactions)
- arctigenin and isoarctigenin biosynthesis (2 reactions)
- diphyllin biosynthesis (2 reactions)
- hinokinin biosynthesis (2 reactions)
- justicidin B biosynthesis (11 reactions)
- matairesinol biosynthesis (11 reactions)
- podophyllotoxin glucosides metabolism (5 reactions)
- sesamin biosynthesis (14 reactions)
- sesaminol glucoside biosynthesis (5 reactions)
- yatein biosynthesis I (4 reactions)
- yatein biosynthesis II (4 reactions)